Possible Homo sapiens genes, matched automatically to the figure's text: PDK1, PTEN, IRS1, TSC2, TSC1, RHEB
Possible Mus musculus genes, matched automatically to the figure's text: Pdk1, Pten, Irs1, Tsc2, Tsc1, Mtor, Mlst8, Rictor, Rheb

Caption: mTORC1 signaling. mTORC1 is a master regulator of cell growth and metabolism, which mediates three major inputs from growth promoting signals such, for example, growth factors and insulin. mTORC1 directly phosphorylates and activates S6K1 and inhibit 4E-BP1, which leads to protein synthesis, cell growth and proliferation. mTORC1 is positively regulated by Akt-PRAS40 and negatively regulated by tumor suppressor complex TSC1/TSC2, which suppress activity of small GTPase Rheb. Rheb activity is positively regulated by mTCTP. TSC1/TSC2 activity is suppressed by inhibitory phosphorylation of TSC2 by PI3K-dependent Akt, ERK1/2 and ERK1/2-dependent RSK1. PI3K is activated by multiple inputs such as growth factors and insulin, which leads to recruitment of PI3K to the membrane and its binding IRS-1. Active PI3K converts phosphatidylinositol-4,5-biphosphate (PIP2) to phosphatidylinositol-3,4,5-trisphosphate (PIP3), which leads to PDK1-dependent phosphorylation of Akt followed by activation of mTOR in the mTORC1 complex. mTOR is part of two distinct complexes: the rapamycin-sensitive mTORC1 consisting of mTOR, raptor and adaptor protein GβL, an upstream activator of S6K1, and the rapamycin-insensitive mTORC2, consisting of mTOR, rictor and GβL. mTORC2 directly phosphorylates Akt, which is necessary for full Akt activation. In contrast, hyperactivated S6K1 inhibits IRS1-PI3K-Akt signaling pathway (the feedback loop). Tumor suppressor PTEN antagonizes PI3K-Akt signaling by specifically dephosphorylating PIP3 to PIP2. TSC1/TSC2 activity is positively regulated by cellular energy: increase in AMP levels due to glucose or fatty acids depravation and other stresses leads to LKB1-dependent activation of AMPK; active AMPK directly phosphorylates TSC2 and primes TSC2 for its subsequent phosphorylation by GSK3, which leads to inhibition of mTORC1, inhibition of translation, protein synthesis and cell growth. Pink or blue coloring indicate signaling molecules which are either positively or negatively, respectively, regulate cell growth and proliferation. Arrows indicate functional enhancement; flat bars indicate functional suppression.
Paper: PI3K/mTORC1 activation in hamartoma syndromes. Vera P. Krymskaya, et al. Cell Cycle. ;8(3):403-413. PMC3718392, F1
Pathway figure: mTORC1 signaling
